ANK3 (Homo sapiens): relations recorded in Comparative Toxicogenomics Database
Gene-to-gene relations here were derived automatically, often by joining two papers through a shared chemical. They need not mean that one gene acts on the other.

ANK3 has its expression controlled by EGF [PMID 24758408]; NOG [PMID 27188386]; PON1 [PMID 21673326]; TGFB1 [PMID 30165855].
ANK3 has its state changed by ABCB1 [PMID 25728017, 28903495]; ALAD [PMID 16341691, 19515364, 20510440, 28903495, 30025905, 30081045]; ALDH2 [PMID 28212632, 28903495]; BACH1 [PMID 28903495, 36096218]; GCLM [PMID 25728017, 28903495]; GSTT1 [PMID 25728017, 28903495]; HECTD4 [PMID 28212632, 28903495]; MT2A [PMID 22005883, 28903495]; MYL2 [PMID 28212632, 28903495]; SLC11A2 [PMID 25483413, 28903495]; SLC4A7 [PMID 17687451, 28903495]; STIM1 [PMID 24953315, 28903495]; TRPC1 [PMID 24953315, 28903495]; VDR [PMID 19515364, 20692022, 23433214, 28903495].
ANK3 is affected by 14-Deoxy-11,12-didehydroandrographolide [PMID 22101062]; 17beta-estradiol [PMID 24758408, 30165855, 31614463]; 2-palmitoylglycerol [PMID 37199045]; 8'-apo-beta,psi-caroten-8'-al [PMID 17034753]; Arsenic Trioxide [PMID 15761015]; BKM120 [PMID 36139627]; CGP 52608 [PMID 28238834]; N(alpha)-methyl-L-tryptophan [PMID 31054353]; S-(1,2-dichlorovinyl)-L-cysteine [PMID 35811015]; Selenium [PMID 19244175]; Vitamin E [PMID 19244175]; afimoxifene [PMID 21233418]; aflatoxin B1 [PMID 22100608, 27153756]; all-trans-retinoic acid [PMID 15894607, 21934132]; amphotericin B [PMID 28534445]; benzo[a]pyrene [PMID 20106945, 20713471, 21569818, 22228805, 22610609, 27901495 and 1 more]; beta-carotene [PMID 17034753]; bisphenol A [PMID 29275510, 31601247, 32028606]; butanal [PMID 26079696]; clothianidin [PMID 31626844]; cyclosporin A [PMID 19770486, 20106945]; dorsomorphin [PMID 27188386]; doxorubicin [PMID 29803840]; entinostat [PMID 27188386]; estrogen [PMID 21233418].
ANK3 is affected by fulvestrant [PMID 31601247]; gemcitabine [PMID 17039268]; lead(0) [PMID 28903495]; lipopolysaccharide [PMID 35811015]; menadione [PMID 20044591]; methylmercury chloride [PMID 28001369]; nickel atom [PMID 24768652]; niclosamide [PMID 36318118]; paracetamol [PMID 29067470]; perfluorooctanoic acid [PMID 36326898]; phenobarbital [PMID 19159669, 23091169]; phenylmercury acetate [PMID 26272509, 27188386]; poly(ethylene glycol) [PMID 24888373]; progesterone [PMID 19690047, 21540246]; silicon dioxide [PMID 25351596, 25895662, 34973136]; sodium arsenite [PMID 28589171]; sotorasib [PMID 36139627]; testosterone enanthate [PMID 17440010]; torcetrapib [PMID 23228038]; trametinib [PMID 36139627]; trichostatin A [PMID 24935251, 26272509, 27188386]; valproic acid [PMID 23179753, 25979313, 26272509, 27188386, 28001369, 29154799].
ANK3 is in a complex with RORA.